MBL2: pathway-derived functional interactions
Reactome functional interaction network. Organism: Homo sapiens.

MBL2 acts on [catalysis] C2, C4A, C4B.
MBL2 is acted on by [expression control] NFIC.
MBL2 is functionally linked, without direction, to [same complex, shared input] DKFZP686O1553, MASP2.
MBL2 is functionally linked, without direction, to [same complex] MASP1.